AZD3965
Homo sapiens, Comparative Toxicogenomics Database, MeSH C000592351

Interactions in context:
- AZD3965 inhibits the reaction [ATG4B protein results in increased expression of LDHA protein] (PMID 36336208)
- AZD3965 inhibits the reaction [ATG4B protein results in increased expression of PKM protein] (PMID 36336208)
- AZD3965 inhibits the reaction [ATG4B protein results in increased expression of SLC16A1 protein] (PMID 36336208)
- AZD3965 inhibits the reaction [[Cadmium Chloride results in increased abundance of Cadmium] which results in increased expression of LDHA protein] (PMID 36336208)
- AZD3965 inhibits the reaction [[Cadmium Chloride results in increased abundance of Cadmium] which results in increased expression of PKM protein] (PMID 36336208)
- AZD3965 binds to and results in increased stability of and results in decreased activity of SLC16A1 protein (PMID 29851333)
- AZD3965 inhibits the reaction [[Cadmium Chloride results in increased abundance of Cadmium] which results in increased expression of SLC16A1 protein] (PMID 36336208)

Effects on cell and tissue processes:
- AZD3965 promotes the reaction [Acetaminophen results in increased cell death], in Hep G2 Cells (PMID 30552463)
- AZD3965 inhibits the reaction [[Cadmium Chloride results in increased abundance of Cadmium] which results in increased cellular metabolic process], in A549 Cells (PMID 36336208)
- AZD3965 inhibits the reaction [ATG4B protein results in increased wound healing, spreading of cells], in A549 Cells (PMID 36336208)
